Organism: Acidovorax sp. (strain JS42)

Sub-pathway: isopentenyl diphosphate from 1-deoxy-D-xylulose 5-phosphate
Step 3 of 6: 4-diphosphocytidyl-2-C-methyl-D-erythritol kinase, gene ispE (Ajs_0896), UniProt A1W4G3, EC 2.7.1.148
  4-CDP-2-C-methyl-D-erythritol + ATP = 4-CDP-2-C-methyl-D-erythritol 2-phosphate + ADP + H(+) [RHEA:18437]
  Evidence for the pathway: by sequence model

Pathway: isopentenyl diphosphate biosynthesis via DXP pathway (isoprenoid biosynthesis) in Acidovorax sp. (strain JS42).
